Pathway figure: Postulated therapeutic effects of bee venom and melittin against neuroinflammation in diverse neurodegenerative diseases
Paper: Apitoxin and Its Components against Cancer, Neurodegeneration and Rheumatoid Arthritis: Limitations and Possibilities. Andreas Aufschnaiter, et al. Toxins (Basel). 2020 Feb;12(2):66. PMC7076873, F2

Caption: Postulated therapeutic effects of bee venom and melittin against neuroinflammation in diverse neurodegenerative diseases. The tumour necrosis factor α (TNF-α) pathway (illustrated in a simplified way) is an important mechanism by which inflammatory processes are activated and is overstimulated in various neurodegenerative disorders (red arrows), including Parkinson’s disease (PD), Alzheimer’s disease (AD) and amyotrophic lateral sclerosis (ALS). The protective effects of bee venom and melittin (shown with black arrows for activation and black bar-headed arrows for repression) are controversial (illustrated as question marks in the figure). Further research is required to characterize these effects and to evaluate, whether they are caused by a reduction in neuroinflammation or by other mechanisms. TNFR1/2 = Tumour necrosis factor receptor 1/2; IL-1α = Interleukin 1α; NF-κB = Nuclear factor kappa-light chain enhancer of activated B cells.
